PIK 75
organism not stated, Comparative Toxicogenomics Database, MeSH C549211

PIK 75 results in decreased activity of protein:
- PIK3CA (PMID 22556157)
